N-isovalerylglycine (Homo sapiens): relations recorded in Recon X
These relations were computed from reaction records, so a cited paper may support only one of the underlying steps.

N-isovalerylglycine is produced from glycine [PMID 3707752]; isovaleryl-CoA(4-) [PMID 3707752].
N-isovalerylglycine is used to produce glycine [PMID 3707752]; isovaleryl-CoA(4-) [PMID 3707752].
N-isovalerylglycine reacts with coenzyme A(4-) [PMID 3707752].